Pathway figure: Schematic depiction of the PLAC8/AKT/mTOR signalling axis and its influence on cell proliferation, apoptosis and EMT in NPC cells
Paper: Plac8‐mediated autophagy regulates nasopharyngeal carcinoma cell function via AKT/mTOR pathway. Mao‐Ling Huang, et al. J Cell Mol Med. 2020 Jul;24(14):7778-7788. PMC7348153, Figure 7
Possible Homo sapiens genes, matched automatically to the figure's text: AKT2, AKT3, AKT1, MTOR

Caption: A schematic depiction of the PLAC8/AKT/mTOR signalling axis and its influence on cell proliferation, apoptosis and EMT in NPC cells
